Miscellaneous substrates

Organism: Homo sapiens
Source: Reactome R-HSA-211958; GO: cytochrome metabolic process (GO:1903604)

Approximately a quarter of the 57 human CYPs still remain "orphans" in the sense that their function, expression sites, and regulation are largely not elucidated. While there is enough experimental evidence to know that all these proteins get made and can catalyze CYP-like reactions in vitro, evidence of in vivo function and substrate specificity is insufficient to allow them to be placed in any of the classes in the functional scheme.
Evidence (PubMed): 17786643, 15102545, 16126164

Parent pathway: Cytochrome P450 - arranged by substrate type

Steps (the source gives no order):

Step 1: CYP2S1 4-hydroxylates atRA
NADPH + atRA + H+ + O2 -> NADP+ + H2O + 4OH-atRA
Location: endoplasmic reticulum lumen
Enzyme or catalyst: CYP2S1 [endoplasmic reticulum membrane], retinoic acid 4-hydroxylase activity
CYP2S1 is a recently discovered cytochrome P450 enzyme on the basis of homology searches of databases and was found to be homologous to the CYP2 family of enzymes that are known to metabolize xenobiotics (Rylander et al. 2001). CYP2S1 is expressed in skin cells and is inducible by UV radiation, coal tar and all-trans-retinoic acid (atRA), the latter also serving as a substrate for the enzyme. Expression of CYP2S1 was significantly higher in psoriatic plaque than in normal skin. Psoriasis is a chronic hyperproliferative and inflammatory disorder.
Where:
  atRA = all-trans-retinoic acid
  4OH-atRA = all-trans-4-hydroxyretinoic acid
Evidence (PubMed): 12711469, 11181079

Step 2: CYP3A43 6b-hydroxylates TEST
TES + NADPH + H+ + O2 -> NADP+ + H2O + 6BHT
Location: endoplasmic reticulum lumen
Enzyme or catalyst: CYP3A43 [endoplasmic reticulum membrane], monooxygenase activity
CYP3A43 belongs to the cytochrome P450 3A family, of which CYP3A4 is the most active member in the biotransformation of xenobiotics. Testosterone (TEST) metabolites are a major determinant of prostate growth and differentiation. CYP3A43, which is expressed in the prostate, exhibits minor 6-beta-hydroxylation activity towards TEST suggesting CYP3A43 may be involved in the etiology of prostate cancer (Domanski et al. 2001, Zeigler-Johnson et al. 2004).
Where:
  TES = testosterone
  6BHT = 6beta-hydroxytestosterone
Evidence (PubMed): 15548719, 11160876

Step 3: CYP2U1 19-hydroxylates ARA
NADPH + H+ + O2 + AA -> NADP+ + H2O + 19HETE
Location: endoplasmic reticulum lumen
Enzyme or catalyst: CYP2U1 [endoplasmic reticulum membrane], monooxygenase activity
A novel cytochrome P450, CYP2U1, may play an important role in modulating the arachidonic acid (ARA) signaling pathway. It was discovered by searching the human EST database for homology to existing CYPs and subsequent cloning and expression to obtain the enzyme. CYP2U1 was found to be highly expressed in the thymus and the brain (cerebellum) and found to metabolise ARA to 19-hydroxy-ARA (19HETE) and 20-hydroxy-ARA (20HETE). It is thought that CYP2U1 plays an important physiological role in fatty acid signaling processes in both the cerebellum and thymus (Chuang et al. 1994). The omega-hydroxylation (19) example is described here.
Where:
  AA = arachidonate
Evidence (PubMed): 14660610

Step 4: CYP2W1 oxidises INDOL
INDOL + NADPH + H+ + O2 -> NADP+ + H2O + Oxindole
Location: endoplasmic reticulum lumen
Enzyme or catalyst: Cytochrome P450 (CYP2W1 based) [endoplasmic reticulum membrane], monooxygenase activity
CYP2W1 is a so-called "ophan P450", a cytochrome P450 enzyme which has no defined function or endogenous/xenobiotic substrates. CYP2W1 has recently been shown to be selectively expressed in some forms of cancers and, with the low expression in normal tissues, could be rendered as a possible drug target during cancer therapy (Yoshioka et al. 2006). CYP2W1 can bioactivate several procarcinogens but at lower levels than other P450s. CYP2W1 also shows monooxygenase activity towards the pigment indole (INDOL), an ingredient of perfumes and coal tar.
Where:
  INDOL = 1H-indole
  Oxindole = indolin-2-one
  Cytochrome P450 (CYP2W1 based) = any of CYP2W1, CYP2D6
Evidence (PubMed): 16551781, 17150034, 16677611

Step 5: CYP4F11 16-hydroxylates 3OH-PALM
3OH-PALM + NADPH + H+ + O2 -> NADP+ + H2O + 3,16DOH-PALM
Location: endoplasmic reticulum lumen
Enzyme or catalyst: Cytochrome P450 (CYP4F11 based) [endoplasmic reticulum membrane], monooxygenase activity
Long-chain 3-hydroxy fatty acids (3OHFAs) are omega-hydroxylated to form 3-hydroxydicarboxylic acid (3OHDCAs) precursors in human liver. These products may be implicated in pathological states where fatty acid mobilzation or impairment of mitochondrial fatty acid beta-oxidation increases 3-OHFA levels. CYP4A11, an orphan P450, has been shown to 18- and 16-hydroxylate 3-hydroxystearate and 3-hydroxypalmitate (3OH-PALM) respectively to omega-hydroxylated precursors; the latter is shown here (Dhar et al. 2008).
Where:
  3OH-PALM = 3-hydroxypalmitic acid
  3,16DOH-PALM = 3,16-dihydroxyhexadecanoate
  Cytochrome P450 (CYP4F11 based) = any of CYP4F11, CYP4F2, CYP4F3, CYP4F22, CYP4A11, CYP4B1, CYP4A22
Evidence (PubMed): 18065749

Members (12): CYP2D6, CYP2S1, CYP2U1, CYP2W1, CYP3A43, CYP4A11, CYP4A22, CYP4B1, CYP4F11, CYP4F2, CYP4F22, CYP4F3